Organism: Homo sapiens

Ligands in cell-cell communication lists:
- Acetylcholine (made or released through CHAT): listed by CellPhoneDB v5; Signaling by Acetylcholine; ligand-receptor
- CHAT (Choline O-acetyltransferase): listed by OmniPath ligrecextra

Receptor: CHRNA2+CHRNB3